Lipoprotein biosynthesis (diacylglyceryl transfer) in Synechocystis sp. (strain ATCC 27184 / PCC 6803 / Kazusa)

Class: Protein modification

Member: Phosphatidylglycerol--prolipoprotein diacylglyceryl transferase, gene lgt (sll1187), UniProt P72846, EC 2.5.1.145
  L-cysteinyl-[prolipoprotein] + a 1,2-diacyl-sn-glycero-3-phospho-(1'-sn-glycerol) = an S-1,2-diacyl-sn-glyceryl-L-cysteinyl-[prolipoprotein] + sn-glycerol 1-phosphate + H(+) [RHEA:56712]
  Location: Cell inner membrane; Multi-pass membrane protein
  Function: Catalyzes the transfer of the diacylglyceryl group from phosphatidylglycerol to the sulfhydryl group of the N-terminal cysteine of a prolipoprotein, the first step in the formation of mature lipoproteins.
  Evidence for the pathway: by sequence model
